Organism: Homo sapiens

Regulation collected from pathway and interaction resources:
- Binding partners, no direction known: SMAD3 [HPRD, SPIKE; PMID 15527767]

Intercellular roles and location: intracellular, plasma membrane, transmembrane

Target: ZDHHC4
Identifier: Q9NPG8
Protein name: Palmitoyltransferase ZDHHC4